2,4,5-trichlorophenol
Mus musculus, Comparative Toxicogenomics Database, MeSH C009534

Interactions in context:
- 2,4,5-trichlorophenol binds to and results in increased activity of PPARG protein (PMID 33049310)
